# POMGNT2 deficiency
KEGG variant 84892v1, Homo sapiens
Type: Loss of function
Gene: POMGNT2  protein O-linked mannose N-acetylglucosaminyltransferase 2 (beta 1,4-)

Variations:
  mutations; OmimVar: 614828

Networks:
  O-Glycan biosynthesis (nt06013)

Diseases:
  Muscular dystrophy-dystroglycanopathy type A (H00120)
  Muscular dystrophy-dystroglycanopathy type C (H01959)

References:
  Manzini MC et al. Exome sequencing and functional validation in zebrafish identify GTDC2 mutations as a cause of Walker-Warburg syndrome. Am J Hum Genet 91:541-7 (2012) doi:10.1016/j.ajhg.2012.07.009
